secretory-pathway (part 2 of 2)
Organism: Homo sapiens
Source: ComPPI, location

Members (6326):
- MARCKS, MARCO, MARF1, MARVELD1, MARVELD2, MASP1, MASP2, MATN1, MATN2, MATN3, MATN4, MAX, MBL2, MBNL3, MBTPS1, MCCD1, MCF2L, MCFD2, MCM7, MCOLN1, MCTP2, MDFIC, MDGA1, MDK, MDM4, MDP1, MED13L, MED8, MEDAG, MEGF6, MEGF8, MEIOB, MELTF, MENT, MEPE, MERTK, MESD, MEST, METRN, METRNL, METTL15, METTL17, MFAP2, MFAP3, MFAP4, MFAP5, MFGE8, MFN2, MFNG, MFSD10
- MFSD13A, MGAM, MGAT1, MGAT2, MGAT3, MGAT4A, MGAT4B, MGAT5, MGAT5B, MGP, MGRN1, MGST1, MGST2, MGST3, MIA, MIA2, MIA3, MICA, MICAL2, MICALL1, MICALL2, MICB, MICOS13, MICU3, MIER1, MIF, MIIP, MINAR1, MINDY3, MINK1, MINPP1, MIP, MLANA, MLC1, MLEC, MLLT11, MLN, MLST8, MMD, MME, MMGT1, MMP1, MMP10, MMP11, MMP12, MMP13, MMP14, MMP16, MMP17, MMP19
- MMP2, MMP20, MMP24, MMP26, MMP27, MMP28, MMP3, MMP7, MMP9, MMRN1, MMRN2, MOB3C, MOB4, MOCS2, MOG, MOGAT2, MOGS, MOK, MON1A, MON1B, MON2, MORN2, MORN4, MOSPD1, MOSPD2, MOSPD3, MOXD1, MPDU1, MPHOSPH9, MPIG6B, MPL, MPLKIP, MPO, MPPE1, MPZL3, MR1, MRAP, MRAP2, MRAS, MRC1, MRM2, MROH2B, MRPL2, MRPL4, MRPL51, MRPL52, MRPL55, MRPS14, MRPS18A, MRPS18B
- MRTFA, MSH5, MSH6, MSI2, MSLN, MSMB, MSMO1, MSRA, MSRB1, MSRB2, MSRB3, MST1, MSTN, MSTO1, MT1A, MT1B, MT1DP, MT1E, MT1F, MT1G, MT1H, MT1M, MT1X, MT2A, MT3, MTCL1, MTCL3, MTCP1, MTDH, MTERF4, MTHFR, MTHFSD, MTM1, MTMR2, MTMR4, MTPAP, MTRR, MTTP, MTURN, MTUS1, MTUS2, MTX3, MUC1, MUC13, MUC15, MUC2, MUC20, MUC5AC, MUC5B, MUCL1
- MVB12A, MVB12B, MXRA5, MXRA7, MYADM, MYDGF, MYH15, MYLK2, MYO18A, MYO1B, MYO1D, MYO1E, MYO5A, MYO6, MYOC, MYOF, MYORG, MYRIP, MZB1, NAA20, NAA25, NAA35, NAA38, NAA60, NAAA, NAALAD2, NAB1, NABP2, NADK, NAGPA, NALCN, NANOS2, NANOS3, NAPEPLD, NAPRT, NAPSA, NASP, NAT8, NBAS, NBEA, NBEAL2, NBL1, NBN, NBR1, NCAN, NCAPD3, NCEH1, NCF4, NCK1, NCK2
- NCKAP5, NCKAP5L, NCLN, NCOA3, NCOA4, NCOA7, NCOR2, NCR1, NCR3, NCS1, NCSTN, NDFIP1, NDFIP2, NDOR1, NDP, NDRG1, NDRG2, NDRG4, NDST1, NDST2, NDUFAF3, NDUFB8, NDUFS8, NECAB3, NECAP2, NECTIN1, NEDD4, NEDD4L, NEDD9, NELL1, NELL2, NENF, NEO1, NETO1, NETO2, NF2, NFE2L1, NFE2L2, NFX1, NGF, NHEJ1, NHLH1, NHLRC1, NHLRC3, NHS, NID1, NID2, NIN, NINJ2, NIPA2
- NIT1, NIT2, NKD2, NKIRAS2, NLGN1, NLGN3, NLGN4Y, NLRP2, NMB, NME1, NME3, NMNAT2, NMS, NMT2, NMU, NNMT, NOD2, NODAL, NOG, NOMO1, NOMO2, NOS1, NOS2, NOS3, NOTCH2NLA, NOVA2, NOX1, NOX3, NOX4, NOX5, NPB, NPC1, NPC2, NPFF, NPFFR2, NPHS1, NPLOC4, NPNT, NPPA, NPPB, NPPC, NPTN, NPTX1, NPTX2, NPTXR, NPVF, NPW, NPY, NRAS, NRCAM
- NREP, NRG1, NRG2, NRG4, NRGN, NRM, NRN1L, NRP1, NRP2, NRROS, NRSN1, NRSN2, NRTN, NRXN1, NRXN2, NRXN3, NSDHL, NSF, NSFL1C, NSG1, NSG2, NSUN6, NT5C3A, NTAN1, NTF3, NTF4, NTM, NTN1, NTN3, NTN4, NTNG1, NTNG2, NTRK1, NTRK2, NTS, NTSR1, NUCB1, NUCB2, NUDT1, NUDT18, NUDT19, NUDT7, NUF2, NUMB, NUP62, NUP62CL, NUS1, NUTM2F, NXN, NXNL1
- NXPE2, NXPE3, NXPE4, NXPH3, NXPH4, NXT2, NYAP1, NYNRIN, NYX, O60595, O75612, O95680, OAF, OAZ2, OBP2A, OBP2B, OBSL1, OC90, OCA2, OCC1, OCEL1, OCIAD1, OCLN, OCM, OCM2, OCRL, ODAD1, ODAPH, ODF1, ODF2L, OGFOD1, OGFOD2, OGFRL1, OGN, OIT3, OLFM1, OLFM2, OLFM3, OLFM4, OLFML2A, OLFML3, OLR1, OMA1, OMD, OOEP, OOSP2, OPA1, OPALIN, OPCML, OPRM1
- OPRPN, OPTC, OPTN, OR5T1, ORM1, ORM2, ORMDL1, ORMDL2, ORMDL3, OS9, OSBP, OSBPL10, OSBPL11, OSBPL1A, OSBPL5, OSBPL9, OSCAR, OSCP1, OSM, OST4, OSTC, OTOF, OTOR, OTOS, OTUD1, OTUD6B, OVGP1, OXNAD1, OXT, P2RX7, P3H1, P3H2, P3H3, P3H4, P4HA1, P4HA2, P4HA3, P4HB, P4HTM, PACS1, PACS2, PACSIN1, PACSIN2, PACSIN3, PADI2, PAEP, PAH, PAM, PANK3, PANX1
- PAPLN, PAPPA, PAPPA2, PAQR3, PAQR8, PARD3, PARM1, PARP11, PARP15, PARP16, PATE1, PAX2, PCBD2, PCDH10, PCDH15, PCDH18, PCDHA10, PCED1B, PCM1, PCMT1, PCNX2, PCNX4, PCOLCE, PCOLCE2, PCOTH, PCSK1, PCSK1N, PCSK2, PCSK4, PCSK5, PCSK7, PCSK9, PCTP, PCYOX1, PCYT1A, PCYT1B, PDCD10, PDCD2L, PDCD6, PDCD6IP, PDE2A, PDE3B, PDE4B, PDE4DIP, PDE6D, PDE7A, PDE8A, PDGFA, PDGFB, PDGFC
- PDGFD, PDGFRB, PDGFRL, PDIA2, PDIA3, PDIA4, PDIA5, PDIA6, PDILT, PDLIM4, PDPN, PDXDC1, PDYN, PDZD11, PDZD2, PDZD8, PEBP4, PEDS1, PEF1, PENK, PEX16, PEX3, PEX5, PEX6, PF4, PF4V1, PFDN6, PFKM, PFN1, PFN2, PGA4, PGAP1, PGAP2, PGAP3, PGC, PGD, PGGT1B, PGLYRP1, PGPEP1, PGRMC1, PGRMC2, PGS1, PHB1, PHETA1, PHETA2, PHF7, PHKB, PHOSPHO2, PHTF2, PI3
- PI4K2A, PI4K2B, PI4KA, PI4KB, PIBF1, PICALM, PICK1, PID1, PIDD1, PIERCE1, PIEZO1, PIGA, PIGB, PIGC, PIGF, PIGG, PIGH, PIGK, PIGL, PIGM, PIGN, PIGO, PIGP, PIGQ, PIGR, PIGS, PIGT, PIGU, PIGV, PIGW, PIGY, PIK3AP1, PIK3C2B, PIK3C3, PIK3R2, PIK3R4, PIKFYVE, PILRA, PILRB, PIP, PIP4K2A, PIP4K2B, PIP4P1, PIP4P2, PIP5K1A, PIP5K1C, PISD, PKD1L1-AS1, PKD2, PKD2L1
- PKD2L2, PKDCC, PKHD1, PKIG, PKLR, PKMYT1, PKN1, PKN3, PLA1A, PLA2G10, PLA2G12A, PLA2G12B, PLA2G15, PLA2G1B, PLA2G2A, PLA2G2D, PLA2G2E, PLA2G3, PLA2G4B, PLA2G4D, PLA2G4F, PLA2G5, PLA2G7, PLAC1, PLAC8, PLAC8L1, PLAC9, PLAGL1, PLAT, PLAU, PLAUR, PLB1, PLBD1, PLCXD3, PLD1, PLD2, PLEKHA3, PLEKHA8, PLEKHB1, PLEKHF1, PLEKHF2, PLEKHG5, PLEKHH3, PLEKHJ1, PLEKHM2, PLEKHM3, PLG, PLIN2, PLIN3, PLK3
- PLLP, PLN, PLOD1, PLOD2, PLOD3, PLP2, PLPP1, PLPP2, PLPP3, PLPP4, PLPP5, PLPP6, PLPPR1, PLPPR2, PLPPR3, PLPPR4, PLSCR1, PLTP, PLVAP, PLXDC1, PLXNA4, PLXNB1, PLXNB2, PLXNB3, PLXND1, PM20D1, PMCH, PMEL, PMEPA1, PMF1, PMFBP1, PML, PNCK, PNKD, PNLDC1, PNLIP, PNLIPRP1, PNLIPRP2, PNOC, PNPLA6, PNPLA7, PNPLA8, PNRC2, PODXL, PODXL2, POF1B, POFUT1, POFUT2, POGLUT1, POGLUT2
- POGLUT3, POLL, POLR1D, POLR1H, POLR3K, POMC, POMGNT1, POMGNT2, POMT1, POMT2, PON1, PON2, PON3, POR, PORCN, POSTN, POU2F1, POU2F2, PPA2, PPBP, PPFIA3, PPHLN1, PPIA, PPIAL4A, PPIAL4C, PPIAL4G, PPIB, PPIC, PPIL3, PPIL6, PPM1D, PPP1R15A, PPP1R15B, PPP1R21, PPP1R3A, PPP2R3A, PPP2R3C, PPP2R5C, PPT1, PPT2, PPY, PRADC1, PRAF2, PRAM1, PRAP1, PRB3, PRB4, PRDM1, PRDM11, PRDM2
- PRDX3, PRDX4, PRDX5, PREB, PRELP, PREPL, PREX2, PRG2, PRG3, PRG4, PRH2, PRICKLE2, PRKAA1, PRKAA2, PRKACA, PRKAR2A, PRKAR2B, PRKCA, PRKCD, PRKCE, PRKCI, PRKCSH, PRKCZ, PRKD1, PRKN, PRL, PRLH, PRLR, PRMT5, PRNP, PROC, PROCA1, PROK2, PROM1, PROM2, PROS1, PROSER3, PROZ, PRR11, PRR34, PRR36, PRR4, PRR7, PRRG4, PRRT2, PRSS1, PRSS12, PRSS16, PRSS2, PRSS22
- PRSS23, PRSS3, PRSS33, PRSS35, PRSS37, PRSS3P2, PRSS42P, PRSS45P, PRSS48, PRSS50, PRSS56, PRTFDC1, PRTN3, PRX, PRXL2A, PRXL2B, PSCA, PSEN1, PSEN2, PSENEN, PSG1, PSG11, PSG2, PSG3, PSG4, PSG5, PSG6, PSG8, PSG9, PSMB8, PSMC5, PSMD11, PSMD5, PSMD6, PSMF1, PSMG1, PSMG2, PSMG4, PSORS1C2, PSPN, PTCD1, PTCH1, PTDSS1, PTDSS2, PTGDS, PTGES, PTGES2, PTGFRN, PTGIS, PTGR3
- PTGS1, PTGS2, PTH, PTH2, PTHLH, PTK6, PTN, PTOV1, PTP4A1, PTP4A2, PTP4A3, PTPN1, PTPN2, PTPN20, PTPN21, PTPN23, PTPN5, PTPRCAP, PTPRF, PTPRK, PTPRN, PTPRN2, PTPRS, PTX3, PUM3, PVR, PVRIG, PWP1, PXDN, PXMP4, PXT1, PXYLP1, PYROXD1, PYURF, PYY, PZP, Q05B42, Q05BM8, Q05C42, Q05C57, Q05CI3, Q05D90, Q05DA4, Q05DB2, Q05DN5, Q06AH7, Q08AG9, Q0D2I8, Q0D2N8, Q0GK43
- Q0IIN1, Q0IJ49, Q0VD77, Q12833, Q13178, Q13876, Q14877, Q14DE0, Q16075, Q16094, Q17RA0, Q1HB44, Q1M0P3, Q1M0P4, Q1PHJ8, Q2KHQ6, Q2L696, Q2L6B3, Q2L6J2, Q2PPL4, Q2PPL5, Q2QBA2, Q2TAZ1, Q2TUW9, Q2VYF7, Q2XQG6, Q32ND0, Q38L15, Q3KRB6, Q3KRG8, Q3LIA3, Q3YAB7, Q499L9, Q499Y1, Q49A56, Q49AM6, Q49AT3, Q4ACW9, Q4FD32, Q4G0X5, Q4G146, Q4JM46, Q4KMX3, Q4LE33, Q4LE65, Q4LE67, Q4VAQ0, Q4VXY6, Q4W5J1, Q504X8
- Q53EP4, Q53EW6, Q53F23, Q53F26, Q53F62, Q53FE8, Q53FP9, Q53G30, Q53G71, Q53G95, Q53GN8, Q53GP9, Q53H01, Q53H33, Q53HP3, Q53QY6, Q53S46, Q53S56, Q53TK1, Q53X57, Q53X90, Q53XB4, Q53XC5, Q53XJ5, Q53XK0, Q53XS6, Q53XY6, Q53YD8, Q53YE2, Q53ZY6, Q53ZZ1, Q542Y6, Q546D7, Q546E0, Q546G3, Q549H9, Q549M9, Q549N5, Q54A51, Q54A98, Q573B4, Q58A54, Q58F09, Q59E93, Q59EE7, Q59EH3, Q59EK3, Q59ES2, Q59EV6, Q59F16
- Q59F20, Q59F51, Q59F94, Q59F99, Q59FB7, Q59FG2, Q59FG9, Q59FP8, Q59FS6, Q59FU8, Q59G34, Q59G56, Q59GC5, Q59GN6, Q59GS8, Q59GZ8, Q59H37, Q59H91, Q59HB3, Q59HG8, Q5BQ99, Q5BQA0, Q5CAQ5, Q5D044, Q5DSZ5, Q5DSZ7, Q5DSZ8, Q5DT01, Q5DT02, Q5DT03, Q5FBX5, Q5FC01, Q5G014, Q5GAN5, Q5GRF9, Q5H9Q5, Q5HY57, Q5IEC3, Q5IR90, Q5J875, Q5JNW1, Q5JP69, Q5JPC7, Q5JQP4, Q5JR95, Q5JTB5, Q5JVE7, Q5JVE8, Q5JY90, Q5M8T4
- Q5PXD5, Q5R341, Q5SQT9, Q5SRQ6, Q5STB3, Q5STJ7, Q5STV3, Q5SUJ9, Q5T094, Q5T0W7, Q5T321, Q5T3T9, Q5T6V7, Q5T703, Q5T8A4, Q5T8A5, Q5T8R2, Q5T8Z1, Q5T9Y4, Q5TCH5, Q5TDE2, Q5TEH5, Q5TGA6, Q5THQ0, Q5U091, Q5U676, Q5U743, Q5U8S2, Q5URX0, Q5V9X9, Q5VSQ6, Q5VU50, Q5VUC6, Q5VXN5, Q5VXV3, Q5VYB9, Q5VZ30, Q5VZ77, Q5VZR0, Q5XG75, Q5XG79, Q5XG96, Q5XKG2, Q5Y7H2, Q658U4, Q68CK4, Q68D39, Q68DB7, Q68DI6, Q68DN3
- Q68DP7, Q68DS0, Q68VJ8, Q6AWA9, Q6AZW6, Q6FG55, Q6FG82, Q6FG93, Q6FGF7, Q6FGG5, Q6FGW4, Q6FGX5, Q6FH10, Q6FH11, Q6FH20, Q6FH53, Q6FH62, Q6FHC9, Q6FHL3, Q6FHL8, Q6FHT8, Q6FI18, Q6FIF1, Q6GMT0, Q6GPH7, Q6GRK0, Q6GYA4, Q6H2H0, Q6I9R8, Q6I9S7, Q6I9S8, Q6I9T4, Q6IAL2, Q6IAW1, Q6IAW5, Q6IAX1, Q6IAX9, Q6IAZ3, Q6IB54, Q6IBB7, Q6IBD6, Q6IBE6, Q6IBU4, Q6ICL0, Q6ICM1, Q6ICS1, Q6IMJ0, Q6IMJ7, Q6IMJ8, Q6IN67
- Q6IPK3, Q6IPX4, Q6ISP9, Q6IZA2, Q6L983, Q6MZF4, Q6MZK8, Q6MZM7, Q6NS90, Q6NSB3, Q6NSC1, Q6NSJ8, Q6NUL7, Q6NUL9, Q6NUQ9, Q6NVH9, Q6NVW5, Q6NZ59, Q6P186, Q6P520, Q6P9E2, Q6PCE2, Q6PEJ8, Q6PF11, Q6PH87, Q6PI42, Q6PI51, Q6PIK7, Q6PJ22, Q6PJH3, Q6PKA6, Q6T775, Q6UBM2, Q6UWM0, Q6UXM4, Q6UY50, Q6XGZ4, Q6XYB5, Q6ZN25, Q6ZR64, Q6ZW30, Q75ME0, Q75MH2, Q76H82, Q7L1H2, Q7L9G8, Q7LAP4, Q7LDT3, Q7Z345, Q7Z348
- Q7Z3E4, Q7Z3H3, Q7Z4D0, Q7Z532, Q7Z545, Q7Z551, Q7Z5W8, Q7Z612, Q7Z659, Q7Z682, Q7Z6E1, Q7Z782, Q7Z7Q0, Q86SR3, Q86TX3, Q86U03, Q86U25, Q86UP4, Q86UY0, Q86V28, Q86V58, Q86VR1, Q86VZ3, Q86W61, Q86XA6, Q86XE2, Q86YN0, Q86YV3, Q8IUR2, Q8IV28, Q8IVC0, Q8IVK2, Q8IW08, Q8IWC8, Q8IXA8, Q8IY40, Q8IY97, Q8IZB0, Q8IZZ5, Q8N289, Q8N2D6, Q8N2E5, Q8N2G3, Q8N2W7, Q8N338, Q8N3P8, Q8N4D0, Q8N4G4, Q8N4S1, Q8N4W3
- Q8N6I2, Q8N742, Q8N8F1, Q8N8L9, Q8N9Q1, Q8NAG5, Q8NBG6, Q8NBI4, Q8NBL9, Q8NBY1, Q8NC19, Q8NHV7, Q8TAF6, Q8TAS6, Q8TAW8, Q8TAY0, Q8TC04, Q8TC24, Q8TCA4, Q8TCB3, Q8TCF0, Q8TDY1, Q8WU02, Q8WUW6, Q8WVC2, Q8WVZ3, Q8WW19, Q8WYH2, Q8WZ95, Q969Y6, Q96BA2, Q96BA4, Q96C98, Q96EJ4, Q96GW1, Q96HX3, Q96I80, Q96IA0, Q96L53, Q96MR4, Q96N83, Q96P72, Q96PJ7, Q96PT1, Q96Q33, Q96QC4, Q96QL5, Q99768, Q9BRG6, Q9BS19
- Q9BSN4, Q9BU27, Q9BUY1, Q9BVH8, Q9H2J9, Q9H3D5, Q9HBL1, Q9NSJ5, Q9NSM7, Q9NUU0, Q9NX22, Q9P1R6, Q9UEU7, Q9UEX5, Q9UFG7, Q9UG47, Q9UG85, Q9UME6, Q9UMK5, Q9Y3V7, Q9Y3Z0, Q9Y464, Q9Y494, QNG1, QPCTL, QRICH2, QSOX1, QSOX2, R3HDML, R4GMN1, RAB10, RAB11A, RAB11B, RAB11FIP2, RAB11FIP3, RAB11FIP4, RAB11FIP5, RAB12, RAB13, RAB14, RAB15, RAB17, RAB18, RAB19, RAB1A, RAB1B, RAB1C, RAB20, RAB21, RAB22A
- RAB23, RAB24, RAB25, RAB26, RAB27A, RAB27B, RAB28, RAB29, RAB2A, RAB2B, RAB30, RAB31, RAB32, RAB33A, RAB33B, RAB34, RAB35, RAB36, RAB37, RAB38, RAB39A, RAB39B, RAB3A, RAB3B, RAB3C, RAB3D, RAB3GAP1, RAB3IP, RAB40A, RAB40AL, RAB40B, RAB40C, RAB41, RAB43, RAB4A, RAB4B, RAB5A, RAB5B, RAB5C, RAB6A, RAB6B, RAB6C, RAB7A, RAB7B, RAB8A, RAB8B, RAB9A, RAB9B, RABAC1, RABEP1
- RABEP2, RABEPK, RABGAP1, RABGAP1L, RABGEF1, RABL2A, RABL3, RAC1, RAC2, RAC3, RACGAP1, RACK1, RAD1, RAD21L1, RAET1E, RAET1G, RAET1L, RAF1, RAI14, RALA, RALB, RAMAC, RAN, RANBP2, RANGRF, RAP1A, RAP1B, RAP1GAP, RAP1GAP2, RAP1GDS1, RAP2A, RAP2B, RAP2C, RAPGEF1, RAPGEF2, RAPGEF6, RASD1, RASD2, RASEF, RASGEF1A, RASGRF1, RASGRF2, RASGRP1, RASGRP3, RASIP1, RASL10A, RASL10B, RASL11A, RASL11B, RASSF2
- RASSF6, RASSF9, RAX, RB1CC1, RBFOX1, RBM20, RBM33, RBP2, RBP3, RBP4, RBP5, RBSN, RC3H2, RCBTB1, RCBTB2, RCE1, RCN1, RCN2, RCN3, RD3, RDH10, RDH11, RDH12, RDH13, RDH14, RDH5, REEP1, REEP2, REEP4, REEP5, REEP6, REG1A, REG1B, REG3A, REG4, RELCH, RELN, REN, REP15, RER1, RERG, RET, RETN, RETREG1, RETSAT, REXO5, RFC2, RFFL, RFK, RFLNA
- RFLNB, RFT1, RFTN1, RFX2, RGL1, RGMA, RGMB, RGP1, RGS17, RGS18, RGS19, RGS20, RHBDD1, RHBDD2, RHBDF1, RHBDF2, RHCG, RHEB, RHEBL1, RHEX, RHO, RHOA, RHOB, RHOC, RHOD, RHOF, RHOG, RHOH, RHOJ, RHOQ, RHOT1, RHOT2, RHOV, RIC1, RIC3, RILP, RIN2, RIN3, RINT1, RIOK3, RIPOR1, RIPOR3, RIPPLY1, RLN1, RLN2, RLN3, RMC1, RMDN2, RMI1, RNASE1
- RNASE10, RNASE11, RNASE13, RNASE3, RNASE4, RNASE6, RNASE7, RNASE9, RNASET2, RND1, RND2, RND3, RNF103, RNF121, RNF122, RNF125, RNF13, RNF135, RNF138, RNF139, RNF14, RNF144A, RNF150, RNF157, RNF166, RNF170, RNF175, RNF180, RNF182, RNF183, RNF185, RNF186, RNF207, RNF214, RNF215, RNF24, RNF26, RNF32, RNF40, RNF41, RNF5, RNLS, RNPC3, RNPEP, ROR1, RP2, RPGR, RPH3A, RPL10, RPL10A
- RPL10L, RPL12, RPL13, RPL14, RPL17, RPL18, RPL19, RPL21, RPL24, RPL26, RPL26L1, RPL27A, RPL28, RPL29, RPL30, RPL32, RPL34, RPL35, RPL36A, RPL36AL, RPL37A, RPL38, RPL4, RPL5, RPL7, RPL8, RPL9P8, RPLP0, RPLP1, RPN1, RPN2, RPP21, RPRD1A, RPS11, RPS12, RPS13, RPS14, RPS15, RPS16, RPS17, RPS2, RPS20, RPS21, RPS23, RPS24, RPS25, RPS26, RPS27, RPS27A, RPS27L
- RPS29, RPS3, RPS3A, RPS5, RPS6, RPS6KC1, RPS7, RPS8, RPUSD1, RRAD, RRAGA, RRAGB, RRAGD, RRBP1, RS1, RSAD2, RSPO1, RSPO2, RSPO3, RSPRY1, RTBDN, RTCB, RTKN2, RTN1, RTN2, RTN3, RTN4, RTN4R, RTN4RL1, RUBCN, RUBCNL, RUFY1, RUFY2, RUNX2, RUSC1, RUSC2, RUSF1, RWDD2A, RXRA, RXYLT1, RYK, RYR1, RYR2, RYR3, S100A1, S100A2, S100A5, S100A7, S4R2Y9, SAA1
- SAA2, SAA4, SACM1L, SAMD12, SAMD4A, SAMD8, SAMD9, SAMD9L, SAPCD1, SAR1A, SAR1B, SARAF, SARM1, SART1, SASS6, SAXO2, SBSN, SBSPON, SC5D, SCAMP1, SCAMP2, SCAMP4, SCAMP5, SCAND3, SCAP, SCARA3, SCARB2, SCARF1, SCARF2, SCD, SCD5, SCFD1, SCG2, SCG3, SCG5, SCGB1A1, SCGB1D1, SCGB1D2, SCGB1D4, SCGB2A1, SCGB2A2, SCGB2B2, SCGB3A1, SCGB3A2, SCLY, SCN3B, SCN5A, SCNN1A, SCOC, SCPEP1
- SCRG1, SCRN2, SCT, SCUBE1, SCUBE2, SCUBE3, SCYL1, SCYL3, SDC4, SDCBP, SDCCAG8, SDE2, SDF2, SDF2L1, SDF4, SDHAF2, SDHAF4, SDHC, SDR16C5, SDR42E1, SDR9C7, SEC11A, SEC11B, SEC11C, SEC13, SEC14L1, SEC14L3, SEC16A, SEC16B, SEC22A, SEC22B, SEC22C, SEC23A, SEC23B, SEC23IP, SEC24A, SEC24B, SEC24C, SEC24D, SEC31A, SEC31B, SEC61A1, SEC61A2, SEC61B, SEC61G, SEC62, SEC63, SECTM1, SEL1L, SELENOF
- SELENOK, SELENON, SELENOO, SELENOP, SELENOS, SELENOT, SELP, SEM1, SEMA3A, SEMA3B, SEMA3C, SEMA3E, SEMA3F, SEMA3G, SEMA4B, SEMA4C, SEMA4D, SEMA4F, SEMA4G, SEMA5B, SEMA6A, SEMA6D, SEMG1, SEMG2, SEPTIN4, SEPTIN5, SERAC1, SERINC1, SERINC3, SERP1, SERP2, SERPINA1, SERPINA10, SERPINA12, SERPINA3, SERPINA4, SERPINA5, SERPINA6, SERPINA7, SERPINB3, SERPINB4, SERPINB7, SERPINB9, SERPINC1, SERPIND1, SERPINE1, SERPINE2, SERPINF1, SERPINF2, SERPING1
- SERPINH1, SERPINI1, SERPINI2, SERTAD1, SESTD1, SET, SETD1B, SEZ6L2, SFN, SFRP1, SFRP2, SFRP4, SFT2D2, SFT2D3, SFTA2, SFTPA1, SFTPA2, SFTPB, SFTPD, SGCA, SGCB, SGCE, SGCG, SGCZ, SGIP1, SGK3, SGMS1, SGMS2, SGPL1, SGPP1, SGSM1, SGSM2, SGSM3, SH2D2A, SH3BP5L, SH3GL2, SH3KBP1, SHBG, SHH, SHISA3, SHISA4, SHISA5, SHISAL1, SHLD1, SHTN1, SI, SIAH1, SIGLEC1, SIGLEC14, SIGLEC6
- SIGMAR1, SIK2, SIL1, SIPA1, SIPA1L2, SIRPA, SIRPB1, SIRPD, SIRPG, SIRT5, SIVA1, SIX6OS1, SKOR1, SLA2, SLAMF1, SLAMF7, SLC10A3, SLC10A7, SLC11A2, SLC12A4, SLC15A4, SLC16A11, SLC16A13, SLC16A14, SLC17A1, SLC17A7, SLC18B1, SLC23A2, SLC24A5, SLC26A11, SLC27A2, SLC27A3, SLC27A4, SLC27A5, SLC29A3, SLC2A4, SLC30A1, SLC30A10, SLC30A2, SLC30A3, SLC30A4, SLC30A5, SLC30A6, SLC30A7, SLC30A8, SLC30A9, SLC33A1, SLC35A1, SLC35A2, SLC35A3
- SLC35A4, SLC35A5, SLC35B1, SLC35B2, SLC35B3, SLC35B4, SLC35C1, SLC35C2, SLC35D1, SLC35D3, SLC35E1, SLC35E2A, SLC35F6, SLC35G1, SLC35G2, SLC36A1, SLC37A1, SLC37A3, SLC37A4, SLC38A10, SLC38A9, SLC39A1, SLC39A10, SLC39A11, SLC39A12, SLC39A13, SLC39A14, SLC39A2, SLC39A4, SLC39A5, SLC39A6, SLC39A7, SLC39A8, SLC39A9, SLC41A2, SLC43A1, SLC48A1, SLC4A7, SLC50A1, SLC51A, SLC6A17, SLC6A4, SLC6A9, SLC8A3, SLC9A1, SLC9A2, SLC9A3, SLC9A4, SLC9A5, SLC9A6
- SLC9A7, SLC9A8, SLC9A9, SLC9C1, SLIT1, SLIT2, SLITRK5, SLMAP, SLN, SLPI, SLURP1, SLURP2, SLX9, SMAD5, SMAD6, SMAP, SMAP1, SMARCD1, SMCR8, SMIM11, SMIM13, SMIM14, SMIM29, SMIM43, SMIM5, SMIM7, SMO, SMOC1, SMOC2, SMPD1, SMPD3, SMPD4, SMPDL3A, SMPDL3B, SMR3A, SMR3B, SMYD4, SNAP23, SNAPIN, SNCA, SNCAIP, SNED1, SNF8, SNN, SNTB2, SNURF, SNX1, SNX10, SNX11, SNX12
- SNX13, SNX14, SNX16, SNX17, SNX18, SNX2, SNX20, SNX21, SNX27, SNX3, SNX30, SNX31, SNX32, SNX33, SNX4, SNX5, SNX6, SNX7, SNX8, SNX9, SOAT1, SOAT2, SOCS2, SOD1, SOD3, SORCS3, SORL1, SORT1, SOST, SOSTDC1, SOX15, SOX7, SPACA3, SPACA4, SPACA7, SPAG11B, SPARC, SPARCL1, SPAST, SPATA13, SPATA19, SPATA6, SPATS2, SPCS1, SPCS2, SPCS3, SPDL1, SPDYA, SPECC1L, SPESP1
- SPG11, SPG21, SPHK2, SPICE1, SPINK1, SPINK2, SPINK4, SPINK5, SPINK6, SPINK7, SPINK9, SPINT1, SPIRE1, SPIRE2, SPMIP6, SPMIP8, SPNS1, SPOCK1, SPOCK2, SPOCK3, SPON1, SPP1, SPP2, SPPL2A, SPPL2B, SPPL2C, SPPL3, SPRED1, SPRING1, SPRR3, SPRY1, SPRY2, SPRY4, SPRYD7, SPSB4, SPTB, SPTBN1, SPTLC1, SPTLC2, SPTLC3, SPTSSA, SPTSSB, SPX, SPZ1, SQLE, SQSTM1, SRC, SRCAP, SRD5A1, SRD5A2
- SRD5A3, SREBF1, SREBF2, SRGAP2, SRGN, SRI, SRL, SRP68, SRP72, SRP9, SRPRA, SRPRB, SRPX, SRPX2, SRSF10, SS18, SSC5D, SSPN, SSPOP, SSR1, SSR2, SSR3, SSR4, SST, SSUH2, ST3GAL1, ST3GAL2, ST3GAL3, ST3GAL4, ST3GAL5, ST3GAL6, ST6GAL1, ST6GAL2, ST6GALNAC1, ST6GALNAC2, ST6GALNAC3, ST6GALNAC4, ST6GALNAC5, ST6GALNAC6, ST7, ST8SIA1, ST8SIA2, ST8SIA3, ST8SIA4, ST8SIA5, STAB1, STAMBPL1, STARD3, STARD3NL, STARD4
- STATH, STAU1, STBD1, STC1, STC2, STEAP1, STEAP1B, STEAP2, STEAP3, STEAP4, STIM1, STIM2, STIMATE, STING1, STK25, STK26, STMN2, STMN3, STOM, STRA6, STRN3, STS, STT3A, STT3B, STUB1, STX10, STX11, STX12, STX16, STX17, STX18, STX19, STX1A, STX1B, STX2, STX3, STX4, STX5, STX6, STX7, STX8, STXBP1, STXBP2, STXBP3, STYK1, SUCO, SULF1, SULF2, SULT1A1, SULT1B1
- SUMF1, SUMF2, SUN2, SUOX, SUPT20H, SUPT6H, SURF4, SUSD1, SUV39H2, SV2A, SV2B, SVEP1, SVIP, SVOP, SYAP1, SYCE3, SYDE1, SYDE2, SYK, SYN2, SYNC, SYNCRIP, SYNDIG1, SYNE1, SYNGR1, SYNGR2, SYNGR3, SYNGR4, SYNPR, SYP, SYPL1, SYPL2, SYS1, SYT1, SYT10, SYT11, SYT13, SYT14, SYT15, SYT2, SYT3, SYT5, SYT7, SYT8, SYT9, SYTL1, SYTL2, SYTL3, SYTL4, SYTL5
- SYVN1, TAC1, TAC3, TAC4, TACC1, TAF11, TAF2, TAF7, TAFA1, TAFA3, TAFA4, TAFAZZIN, TAMM41, TANGO2, TANGO6, TAOK2, TAP1, TAP2, TAPBP, TAS1R1, TASOR, TATDN3, TBC1D12, TBC1D14, TBC1D16, TBC1D2, TBC1D20, TBC1D22A, TBC1D23, TBC1D5, TBC1D7, TBC1D8B, TBL2, TBX5, TBXAS1, TCEAL9, TCERG1L, TCL1A, TCL1B, TCN1, TCN2, TCP11, TCTA, TCTN2, TCTN3, TDRD3, TECPR1, TECR, TECTA, TEDC1
- TEKT3, TENM1, TENM2, TENT4A, TEPSIN, TESK1, TEX101, TEX11, TEX2, TEX261, TEX264, TF, TFAP2A, TFF1, TFF2, TFG, TFPI, TFPI2, TFR2, TFRC, TG, TGFA, TGFB1, TGFB2, TGFB3, TGFBI, TGFBR1, TGFBR3, TGFBRAP1, TGM4, TGOLN2, TH, THAP2, THAP5, THBS1, THBS2, THBS3, THBS4, THEM6, THEMIS2, THPO, THSD4, THY1, TICAM2, TIGIT, TIMP1, TIMP2, TIMP3, TIMP4, TINAG
- TINAGL1, TIRAP, TJAP1, TLL1, TLL2, TLR1, TLR2, TLR3, TLR4, TLR5, TLR6, TLR7, TLR9, TM4SF20, TM6SF2, TM7SF2, TM9SF1, TM9SF2, TM9SF3, TM9SF4, TMBIM1, TMBIM4, TMBIM6, TMC6, TMC8, TMCC1, TMCC2, TMCC3, TMCO1, TMCO4, TMCO5A, TMCO6, TMED1, TMED10, TMED2, TMED3, TMED4, TMED5, TMED6, TMED7, TMED9, TMEFF1, TMEM100, TMEM104, TMEM106A, TMEM106B, TMEM106C, TMEM108, TMEM109, TMEM115
- TMEM123, TMEM127, TMEM129, TMEM130, TMEM132A, TMEM138, TMEM147, TMEM14A, TMEM165, TMEM168, TMEM175, TMEM176B, TMEM181, TMEM184A, TMEM184B, TMEM185A, TMEM185B, TMEM187, TMEM190, TMEM192, TMEM203, TMEM205, TMEM212, TMEM214, TMEM230, TMEM241, TMEM25, TMEM258, TMEM259, TMEM30A, TMEM33, TMEM37, TMEM41A, TMEM41B, TMEM43, TMEM44, TMEM45A, TMEM50A, TMEM50B, TMEM52B, TMEM53, TMEM59, TMEM67, TMEM74B, TMEM79, TMEM80, TMEM86A, TMEM87A, TMEM87B, TMEM89
- TMEM9, TMEM92, TMEM94, TMEM97, TMEM98, TMF1, TMLHE, TMPRSS11B, TMPRSS11D, TMPRSS15, TMPRSS3, TMPRSS4, TMT1A, TMTC2, TMTC3, TMUB2, TMX1, TMX2, TMX3, TMX4, TNC, TNF, TNFAIP1, TNFAIP2, TNFAIP6, TNFRSF10C, TNFRSF11B, TNFRSF18, TNFRSF1A, TNFRSF1B, TNFRSF25, TNFRSF6B, TNFRSF8, TNFSF11, TNFSF12, TNFSF13, TNFSF13B, TNFSF15, TNFSF9, TNK2, TNKS, TNKS2, TNMD, TNN, TNNT1, TNNT2, TNR, TNRC6A, TNRC6C, TNXB
- TOLLIP, TOM1, TOM1L1, TOM1L2, TOPAZ1, TOR1A, TOR1AIP2, TOR1B, TOR2A, TOR3A, TOR4A, TP53I11, TP53TG3E, TP63, TP73, TPCN1, TPCN2, TPD52, TPO, TPRG1L, TPRKB, TPSAB1, TPSB2, TPST1, TPST2, TPT1, TPTE, TPTE2, TRAF3IP2, TRAIP, TRAK1, TRAM1, TRAM1L1, TRAM2, TRAPPC1, TRAPPC10, TRAPPC11, TRAPPC12, TRAPPC2, TRAPPC2B, TRAPPC2L, TRAPPC3, TRAPPC3L, TRAPPC4, TRAPPC5, TRAPPC6A, TRAPPC6B, TRAPPC8, TRAPPC9, TRARG1
- TRDN, TREH, TREM1, TREM2, TRH, TRIM13, TRIM15, TRIM16L, TRIM22, TRIM23, TRIM26, TRIM27, TRIM36, TRIM55, TRIM56, TRIM59, TRIM68, TRIM72, TRIO, TRIP11, TRMT11, TRMT5, TRNT1, TRPC4AP, TRPM1, TRPM2, TRPM3, TRPM4, TRPM6, TRPM7, TRPV1, TRRAP, TSC2, TSC22D3, TSG101, TSHB, TSHR, TSHZ2, TSKS, TSKU, TSNARE1, TSPAN3, TSPAN9, TSPO, TSPO2, TSPYL5, TSR3, TTC33, TTC39B, TTC39C
- TTLL5, TTN, TTPAL, TTR, TUBA1A, TUBA8, TUBG1, TUBGCP4, TUFT1, TUSC3, TVP23A, TVP23B, TVP23C, TWSG1, TXNDC11, TXNDC12, TXNDC15, TXNDC16, TXNDC5, TYMP, TYR, TYRO3, TYRP1, TYW1, TYW1B, U3KQ24, U3KQ32, U3KQ54, UACA, UBA1, UBA52, UBAC1, UBAC2, UBAP1, UBASH3A, UBE2A, UBE2G2, UBE2J1, UBE2J2, UBE2Q1, UBE2Q2, UBE2V2, UBIAD1, UBL3, UBQLN1, UBQLN4, UBXN1, UBXN4, UBXN6, UBXN7
- UBXN8, UCKL1, UCMA, UCN, UCN2, UCN3, UEVLD, UFD1, UFL1, UFM1, UFSP2, UGCG, UGGT1, UGGT2, UGT1A1, UGT1A10, UGT1A4, UGT1A6, UGT1A7, UGT1A9, UGT2A1, UGT2A2, UGT2A3, UGT2B10, UGT2B11, UGT2B15, UGT2B4, UGT2B7, UGT3A1, UGT3A2, UGT8, UHMK1, ULBP1, ULBP2, ULBP3, UMOD, UNC13B, UNC13D, UNC45A, UNC50, UNC5A, UNC5B, UNC93B1, UPK1A, UPK2, UPK3A, UPK3B, UQCC1, UQCC3, UQCC6
- URB1-AS1, URM1, UROC1, USE1, USF3, USH2A, USO1, USP10, USP14, USP17L2, USP19, USP25, USP32, USP33, USP47, USP53, USP6, USP6NL, USP8, UST, UTP15, UTP25, UTP6, UTS2, UTS2B, UVRAG, V9GYG7, VAC14, VAMP1, VAMP2, VAMP3, VAMP4, VAMP5, VAMP7, VAMP8, VANGL2, VAPA, VAPB, VASH1, VASN, VCAM1, VCAN, VCP, VCPIP1, VDAC2, VEGFA, VEGFB, VEGFC, VEGFD, VEZT
- VGF, VHL, VIP, VIPAS39, VIT, VKORC1, VKORC1L1, VMA12, VMA21, VMA22, VMP1, VOPP1, VPREB1, VPREB3, VPS11, VPS16, VPS18, VPS25, VPS26A, VPS26B, VPS26C, VPS28, VPS29, VPS33A, VPS33B, VPS35, VPS36, VPS37A, VPS37B, VPS37C, VPS37D, VPS39, VPS41, VPS45, VPS4A, VPS4B, VPS50, VPS51, VPS52, VPS53, VPS54, VPS8, VPS9D1, VRK1, VRK2, VSIG10, VSIR, VSTM1, VSTM2A, VSTM2L
- VSTM4, VTCN1, VTI1A, VTI1B, VTN, VWA1, VWA5B2, VWA7, VWC2, VWC2L, VWCE, VWDE, VWF, WASH2P, WASH3P, WASH6P, WASHC1, WASHC2A, WASHC2C, WASHC4, WASHC5, WASL, WDFY1, WDFY2, WDR18, WDR19, WDR41, WDR44, WDR45B, WDR77, WDR81, WDR83OS, WDR87, WDR88, WDR91, WDTC1, WFDC1, WFDC10A, WFDC10B, WFDC12, WFDC13, WFDC2, WFDC3, WFDC5, WFDC8, WFDC9, WFIKKN1, WFIKKN2, WFS1, WHAMM
- WHAMMP3, WHRN, WIF1, WIPI1, WLS, WNT1, WNT10A, WNT10B, WNT11, WNT16, WNT2, WNT2B, WNT3, WNT3A, WNT4, WNT5A, WNT5B, WNT6, WNT7A, WNT7B, WNT8A, WNT9B, WRNIP1, WWC1, WWOX, WWP1, X6R2W0, X6R3L3, X6R3N0, X6R3U4, X6R4H8, X6R5P2, X6R6F3, X6R6T9, X6R8A1, X6RAY8, XAGE1B, XBP1, XCL1, XCL2, XKR8, XPO1, XXYLT1, XYLT1, XYLT2, YES1, YIF1A, YIF1B, YIPF1, YIPF2
- YIPF3, YIPF4, YIPF5, YIPF6, YKT6, YPEL5, YTHDC2, ZBED5, ZBTB48, ZBTB5, ZC3H12A, ZC3H12C, ZC3HAV1, ZC3HAV1L, ZCCHC13, ZCCHC24, ZCWPW1, ZDHHC1, ZDHHC11, ZDHHC12, ZDHHC13, ZDHHC14, ZDHHC15, ZDHHC16, ZDHHC17, ZDHHC18, ZDHHC19, ZDHHC2, ZDHHC20, ZDHHC21, ZDHHC22, ZDHHC23, ZDHHC24, ZDHHC3, ZDHHC4, ZDHHC5, ZDHHC6, ZDHHC7, ZDHHC8, ZDHHC9, ZFAND2B, ZFAND4, ZFP2, ZFP69B, ZFPL1, ZFYVE1, ZFYVE16, ZFYVE21, ZFYVE27, ZFYVE28
- ZFYVE9, ZG16, ZG16B, ZGRF1, ZKSCAN2, ZMPSTE24, ZMYM2, ZMYND19, ZMYND8, ZNF148, ZNF177, ZNF18, ZNF195, ZNF20, ZNF208, ZNF211, ZNF214, ZNF25, ZNF26, ZNF266, ZNF267, ZNF280D, ZNF283, ZNF287, ZNF326, ZNF354C, ZNF415, ZNF44, ZNF443, ZNF461, ZNF485, ZNF486, ZNF501, ZNF511, ZNF519, ZNF526, ZNF532, ZNF555, ZNF556, ZNF557, ZNF562, ZNF564, ZNF569, ZNF57, ZNF576, ZNF595, ZNF622, ZNF626, ZNF629, ZNF675
- ZNF69, ZNF695, ZNF708, ZNF714, ZNF740, ZNF765, ZNF789, ZNF804A, ZNF808, ZNF85, ZNF875, ZNF91, ZNF92, ZNF98, ZNRF1, ZNRF2, ZNRF3, ZNRF4, ZP2, ZP4, ZPBP, ZPBP2, ZSCAN21, ZSWIM9, ZW10, ZYG11B